GR 196429
Type: synthetic organic

Targets:
1. MT1 receptor [MTNR1A] (agonist, full agonist; pKi 9.4-9.9; human; PMID 10696085, 9618428)
2. MT2 receptor [MTNR1B] (agonist, full agonist; pKi 9.7-9.8; human; PMID 10696085, 9618428)